Tolbutamide
Canis lupus familiaris, Comparative Toxicogenomics Database, MeSH D014044

Effects on cell and tissue processes:
- Tolbutamide affects regulation of blood pressure, in Cardiovascular System (PMID 1675573)
- Tolbutamide results in increased vasoconstriction, in Mesenteric Arteries (PMID 1675573)
- Tolbutamide results in increased vasoconstriction, in Kidney (PMID 1675573)
